Three pathways of complement activation: classical, lectin, and alternative pathways
The Lectin Pathway of Complement and Rheumatic Heart Disease. Marcia Holsbach Beltrame, et al. Front Pediatr. 2014;2:148. PMC4300866, Figure 2

The three pathways of complement activation: classical, lectin, and alternative pathways. The classical pathway is initiated via binding of C1 complex (which consists of C1q, C1r, and C1s molecules) through its recognition molecule C1q to antibody complexes on the surface of pathogens. Subsequently, C1s cleaves C4, which binds covalently to the pathogen surface, and then cleaves C2, leading to the formation of C4b2a complex, the C3 convertase of the classical pathway. Activation of the lectin pathway occurs through the binding of the complex of mannose-binding lectin (MBL), CL-K1 or ficolins, and MBL-associated serine proteases 1 and 2 (MASP-1 and MASP-2, respectively) to various carbohydrates or acetylated residues on the surface of pathogens (PAMP, pathogen-associated molecular pattern). Like C1s, MASP-2 leads to the formation of the C3 convertase, C4b2a, but its activation is dependent on MASP-1. MASP-1 also cleaves C2 and C3. Activation of the alternative pathway depends on spontaneous low-grade hydrolysis of C3 in plasma leading to the formation of C3b. This C3b binds factor B (homologous to C2) to form a C3bB complex. The cleavage of factor B by factor D form the alternative pathway C3 convertase, C3bBb. Properdin stabilizes this complex. The C3 convertases cleave C3 to C3b, which binds covalently next to the site of complement activation (opsonization). This amplifies the cascade and mediates phagocytosis, as well as adaptative immune responses. The addition of further C3b molecules to the C3 convertase forms C5 convertases (C3bBbC3b for the alternative pathway or C4bC2aC3b for both classical and lectin pathways), initiating the assembly of the membrane-attack complex (MAC) by cleavage of C5 to C5a and C5b. Whereas C5a functions as a potent anaphylatoxin, C5b forms a complex with C6 and C7, which is inserted in the cell membrane. Thereafter, C8 and 10–18 C9 molecules (80 × 55 Å each) bind to this complex, resulting in a fully functional MAC (C5b-9). The three pathways converge to this common terminal pathway, culminating with cell lysis and death.

Candidate Homo sapiens genes, from OCR of the figure and alias matching: C4B, C4A, C3, C5, C1S, C7, C6, MASP1, MASP2, C2
